3-(3-cyclohexyl-1-(2-(dimethylamino)-2-oxoethyl)-6-(4-methyl-5-oxo-4,5-dihydro-1,2,4-oxadiazol-3-yl)-1H-indol-2-yl)-N,N-dimethylbenzamide
Mus musculus, Comparative Toxicogenomics Database, MeSH C544762

Interactions in context:
- 3-(3-cyclohexyl-1-(2-(dimethylamino)-2-oxoethyl)-6-(4-methyl-5-oxo-4,5-dihydro-1,2,4-oxadiazol-3-yl)-1H-indol-2-yl)-N,N-dimethylbenzamide binds to and results in decreased activity of ELOVL6 protein (PMID 19505953)
